Organism: Nitrobacter hamburgensis (strain DSM 10229 / NCIMB 13809 / X14)

Sub-pathway: pyruvate from D-glyceraldehyde 3-phosphate
Step 3 of 5: 2,3-bisphosphoglycerate-dependent phosphoglycerate mutase, gene gpmA (Nham_0159), UniProt Q1QRT7, EC 5.4.2.11
  (2R)-2-phosphoglycerate = (2R)-3-phosphoglycerate [RHEA:15901]
  Function: Catalyzes the interconversion of 2-phosphoglycerate and 3-phosphoglycerate.
  Evidence for the pathway: by sequence model
Step 4 of 5: Enolase, gene eno (Nham_1743), UniProt Q1QMI9, EC 4.2.1.11
  (2R)-2-phosphoglycerate = phosphoenolpyruvate + H2O [RHEA:10164]
  Cofactors: Mg(2+)
  Location: Cytoplasm. Secreted. Cell surface
  Evidence for the pathway: by sequence model

Pathway: glycolysis (carbohydrate degradation) in Nitrobacter hamburgensis (strain DSM 10229 / NCIMB 13809 / X14).
